Periplasmic beta-glucosidase (bglX, PA1726); also called Beta-D-glucoside glucohydrolase, Cellobiase, Gentiobiase

Organism: Pseudomonas aeruginosa PAO1
Location: Periplasm
General function: Involved in hydrolase activity, hydrolyzing O-glycosyl compounds
Specific function: Hydrolysis of terminal, non-reducing beta-D- glucosyl residues with release of beta-D-glucose

Reactions
Cellulose + Water <=> Cellulose + b-D-Glucose
D-Glucoside + Water <=> ROH + alpha-D-Glucose
Cyanoglycoside + Water <=> Cyanohydrin + D-Glucose
cis-beta-D-Glucosyl-2-hydroxycinnamate + Water <=> cis-2-Hydroxycinnamate + D-Glucose

Metabolites
alpha-D-Glucose; alpha-Lactose; b-D-Glucose; Cellobiose; D-Galactose; D-Glucose; Water

Gene Ontology
Function: catalytic activity; hydrolase activity; hydrolase activity, acting on glycosyl bonds; hydrolase activity, hydrolyzing O-glycosyl compounds
Process: carbohydrate metabolic process; metabolic process; primary metabolic process